Regulator: FERMT2 (FERM domain containing kindlin 2)
Species: Homo sapiens
Database: CollecTRI2
Regulator class: candidate transcription cofactor
Content: signed links from curated resources and from text mining of abstracts (ExTRI2); counts in brackets are statements of an increase or a decrease

Activated targets (59):
- ACAN (aggrecan): ExTRI2; PMID 35788130
- ACTA1 (actin alpha 1, skeletal muscle): ExTRI2 (3 up, 0 down); PMID 33348602, 28881595
- ACTA2 (actin alpha 2, smooth muscle): ExTRI2; PMID 32483447
- AKT1 (AKT serine/threonine kinase 1): ExTRI2 (4 up, 0 down); PMID 31292295, 24226523, 21590706
- APP (amyloid beta precursor protein): ExTRI2; PMID 28247064, 30371777
- AXIN2 (axin 2): ExTRI2 (2 up, 0 down); PMID 28969700, 22699938
- CCND1 (cyclin D1): ExTRI2; PMID 38084837
- CDH2 (cadherin 2): ExTRI2; PMID 30107706
- COL2A1 (collagen type II alpha 1 chain): ExTRI2; PMID 35788130
- COL4A1 (collagen type IV alpha 1 chain): ExTRI2; PMID 37357349
- CSF1 (colony stimulating factor 1): ExTRI2; PMID 28687620
- CTNNB1 (catenin beta 1): ExTRI2 (5 up, 0 down); PMID 31980627, 28969700, 31934494, 31292295, 36480537
- CXCL8 (C-X-C motif chemokine ligand 8): ExTRI2 (2 up, 0 down); PMID 23151599
- CXCR4 (C-X-C motif chemokine receptor 4): ExTRI2; PMID 38084837
- DKK1 (dickkopf Wnt signaling pathway inhibitor 1): ExTRI2; PMID 38084837
- DNMT1 (DNA methyltransferase 1): ExTRI2 (3 up, 0 down); PMID 30287284
- EGFR (epidermal growth factor receptor): ExTRI2 (5 up, 0 down); PMID 27713156, 25790908, 34813727
- ESR1 (estrogen receptor 1): ExTRI2; PMID 24583125
- FABP4 (fatty acid binding protein 4): ExTRI2 (2 up, 0 down); PMID 37969743
- FN1 (fibronectin 1): ExTRI2 (2 up, 0 down); PMID 24226523, 28881595, 21325030
- GLI1 (GLI family zinc finger 1): ExTRI2; PMID 23337877
- IGFBP4 (insulin like growth factor binding protein 4): ExTRI2; PMID 37357349
- IGFBP7 (insulin like growth factor binding protein 7): ExTRI2; PMID 37357349
- IL10 (interleukin 10): ExTRI2; PMID 23151599
- IL11 (interleukin 11): ExTRI2 (2 up, 0 down); PMID 23151599
- IL17B (interleukin 17B): ExTRI2 (2 up, 0 down); PMID 23151599
- IL18 (interleukin 18): ExTRI2; PMID 23151599
- IL22 (interleukin 22): ExTRI2 (2 up, 0 down); PMID 23151599
- IL24 (interleukin 24): ExTRI2; PMID 23151599
- IL6 (interleukin 6): ExTRI2; PMID 35133562
- ITGB1 (integrin subunit beta 1): ExTRI2; PMID 25620257
- LEP (leptin): ExTRI2; PMID 31292295
- LGR5 (leucine rich repeat containing G protein-coupled receptor 5): ExTRI2; PMID 38084837
- MMP2 (matrix metallopeptidase 2): ExTRI2 (2 up, 0 down); PMID 26551397
- MMP7 (matrix metallopeptidase 7): ExTRI2; PMID 28969700
- MMP9 (matrix metallopeptidase 9): ExTRI2 (2 up, 0 down); PMID 26551397
- MTOR (mechanistic target of rapamycin kinase): ExTRI2 (2 up, 0 down); PMID 31292295, 36241227
- MYC (MYC proto-oncogene, bHLH transcription factor): ExTRI2 (2 up, 0 down); PMID 38084837
- MYH11 (myosin heavy chain 11): ExTRI2; PMID 32483447
- MYOG (myogenin): ExTRI2 (2 up, 0 down); PMID 23717433
- PPARG (peroxisome proliferator activated receptor gamma): ExTRI2 (3 up, 0 down); PMID 31292295, 37969743
- PRG4 (proteoglycan 4): ExTRI2; PMID 35788130
- PROM1 (prominin 1): ExTRI2; PMID 38084837
- PYCR1 (pyrroline-5-carboxylate reductase 1): ExTRI2 (6 up, 0 down); PMID 33761308, 30783087, 34218442
- S100A14 (S100 calcium binding protein A14): ExTRI2; PMID 32483447
- SEC23A (SEC23 homolog A, COPII component): ExTRI2; PMID 35829701
- SMAD2 (SMAD family member 2): ExTRI2; PMID 30245857
- SMAD3 (SMAD family member 3): ExTRI2 (4 up, 0 down); PMID 23723426, 30245857
- SNAI1 (snail family transcriptional repressor 1): ExTRI2; PMID 38084837
- SOX9 (SRY-box transcription factor 9): ExTRI2 (2 up, 0 down); PMID 26151572, 35450413
- SPARC (secreted protein acidic and cysteine rich): ExTRI2; PMID 37357349
- STIM1 (stromal interaction molecule 1): ExTRI2; PMID 32483447
- TCF4 (transcription factor 4): ExTRI2; PMID 35244769
- TCF7L2 (transcription factor 7 like 2): ExTRI2; PMID 35244769
- TGFBR1 (transforming growth factor beta receptor 1): ExTRI2; PMID 25724625
- TIMP3 (TIMP metallopeptidase inhibitor 3): ExTRI2; PMID 37357349
- TNF (tumor necrosis factor): ExTRI2; PMID 35133562
- VEGFA (vascular endothelial growth factor A): ExTRI2; PMID 31427543
- ZEB2 (zinc finger E-box binding homeobox 2): ExTRI2; PMID 30210690

Repressed targets (28):
- TNFSF11 (TNF superfamily member 11): ExTRI2; PMID 31934494
- PLAU (plasminogen activator, urokinase): ExTRI2 (1 up, 2 down); PMID 18505917
- RUNX2 (RUNX family transcription factor 2): ExTRI2; PMID 35788130
- GSK3B (glycogen synthase kinase 3 beta): ExTRI2; PMID 31980627
- HOXB9 (homeobox B9): ExTRI2 (0 up, 3 down); PMID 25724625
- CDKN1A (cyclin dependent kinase inhibitor 1A): ExTRI2; PMID 31308359
- SERPINB2 (serpin family B member 2): ExTRI2; PMID 31308359
- NLRP3 (NLR family pyrin domain containing 3): ExTRI2; PMID 35567938
- IL1B (interleukin 1 beta): ExTRI2 (1 up, 1 down); PMID 35133562, 35013104
- CASP3 (caspase 3): ExTRI2; PMID 25152024
- FOXO1 (forkhead box O1): ExTRI2; PMID 35197460
- CASP8 (caspase 8): ExTRI2; PMID 25152024
- COL11A2 (collagen type XI alpha 2 chain): ExTRI2; PMID 25152024
- SOST (sclerostin): ExTRI2 (0 up, 3 down); PMID 33767359, 31934494
- MIR1258 (microRNA 1258): ExTRI2 (0 up, 2 down); PMID 35244769
- MMP13 (matrix metallopeptidase 13): ExTRI2; PMID 35788130
- YAP1 (Yes1 associated transcriptional regulator): ExTRI2; PMID 29496737, 36241227
- MOB1A (MOB kinase activator 1A): ExTRI2; PMID 36241227
- CDH1 (cadherin 1): ExTRI2 (1 up, 5 down); PMID 30287284, 24226523, 25724625, 30107706, 24583125
- RHOA (ras homolog family member A): ExTRI2; PMID 32450218, 29337051
- FASLG (Fas ligand): ExTRI2; PMID 34492266
- GATA4 (GATA binding protein 4): ExTRI2 (0 up, 4 down); PMID 31767831
- DLL1 (delta like canonical Notch ligand 1): ExTRI2; PMID 37833248
- STAT3 (signal transducer and activator of transcription 3): ExTRI2 (0 up, 2 down); PMID 37117739, 37833248
- INS (insulin): ExTRI2 (1 up, 2 down); PMID 31980627, 37969743
- MIR200B (microRNA 200b): ExTRI2; PMID 23483548
- RAC1 (Rac family small GTPase 1): ExTRI2 (2 up, 1 down); PMID 28775002, 21590706
- FAS (Fas cell surface death receptor): ExTRI2; PMID 34492266

Targets with no sign in the literature, given a positive sign by the database's default rules (8):
- P4HA1 (prolyl 4-hydroxylase subunit alpha 1): ExTRI2; PMID 32436609
- BCL2L1 (BCL2 like 1): ExTRI2; PMID 20813451
- ILK (integrin linked kinase): ExTRI2; PMID 30254023
- EPHB4 (EPH receptor B4): ExTRI2; PMID 36574991
- EFNB2 (ephrin B2): ExTRI2; PMID 36574991
- MAFA (MAF bZIP transcription factor A): ExTRI2; PMID 31980627
- MAPT (microtubule associated protein tau): ExTRI2; PMID 30371777
- PTH1R (parathyroid hormone 1 receptor): ExTRI2; PMID 33361757
